# ND5, NADH dehydrogenase subunit 5 (Mus musculus)

Lipid-related gene in the LIPID MAPS Proteome Database (LMP000276). Gene ID 17721. UniProt Q9MD82.

Synonyms: -
Map Location: -
Catalytic Activity: NADH + ubiquinone + 5 H(+)(In) = NAD(+) + ubiquinol + 4 H(+)(Out). {ECO:0000256 RuleBase:RU003404, ECO:0000256 SAAS:SAAS00061104}.
Function: Core subunit of the mitochondrial membrane respiratory chain NADH dehydrogenase (Complex I) that is believed to belong to the minimal assembly required for catalysis. Complex I functions in the transfer of electrons from NADH to the respiratory chain. The immediate electron acceptor for the enzyme is believed to be ubiquinone.
Similarity: Belongs to the complex I subunit 5 family.
Subcellular Location: Mitochondrion inner membrane ; Multi-pass membrane protein {ECO:0000256 RuleBase:RU003404, ECO:0000256 SAAS:SAAS00061113}.
GO function: NADH dehydrogenase activity (IDA); NADH dehydrogenase (ubiquinone) activity (IEA)
GO process: ATP synthesis coupled electron transport (IEA)
GO component: integral component of membrane (IEA); mitochondrial inner membrane (IEA); mitochondrion (IDA); respiratory chain (IEA)
Domains: NADH dehydrogenase subunit 5, C-terminal; NADH-plastoquinone oxidoreductase, chain 5; NADH:quinone oxidoreductase/Mrp antiporter, membrane subunit; NADH:ubiquinone oxidoreductase, chain 5/L, N-terminal